Participants:
- 2-methylpropan-1-amine [2-methylpropanaminium]: CHEBI:57601; formula C4H12N, charge 1; SMILES CC(C)C[NH3+]
- NADP(+) [NADP(3−)]: CHEBI:58349; formula C21H25N7O17P3, charge -3; SMILES NC(=O)c1ccc[n+]([C@@H]2O[C@H](COP(=O)([O-])OP(=O)([O-])OC[C@H]3O[C@@H](n4cnc5c(N)ncnc54)[C@H](OP(=O)([O-])[O-])[C@@H]3O)[C@@H](O)[C@H]2O)c1
- H2O [water]: CHEBI:15377; formula H2O, charge 0; SMILES O
- 2-methylpropanal [isobutyraldehyde]: CHEBI:48943; formula C4H8O, charge 0; SMILES CC(C)C=O
- NH4(+) [ammonium]: CHEBI:28938; formula H4N, charge 1; SMILES [NH4+]
- NADPH [NADPH(4−)]: CHEBI:57783; formula C21H26N7O17P3, charge -4; SMILES NC(=O)C1=CN([C@@H]2O[C@H](COP(=O)([O-])OP(=O)([O-])OC[C@H]3O[C@@H](n4cnc5c(N)ncnc54)[C@H](OP(=O)([O-])[O-])[C@@H]3O)[C@@H](O)[C@H]2O)C=CC1
- H(+) [hydron]: CHEBI:15378; formula H, charge 1; SMILES [H+]
Reaction SMILES (left to right): CC(C)C[NH3+].NC(=O)C1=CC=C[N+]([C@@H]2O[C@H](COP(=O)([O-])OP(=O)([O-])OC[C@H]3O[C@@H](N4C=NC5=C4N=CN=C5N)[C@H](OP(=O)([O-])[O-])[C@@H]3O)[C@@H](O)[C@H]2O)=C1.[H]O[H]>>[H]C(=O)C(C)C.[H][N+]([H])([H])[H].NC(=O)C1=CN([C@@H]2O[C@H](COP(=O)([O-])OP(=O)([O-])OC[C@H]3O[C@@H](N4C=NC5=C4N=CN=C5N)[C@H](OP(=O)([O-])[O-])[C@@H]3O)[C@@H](O)[C@H]2O)C=CC1.[H+]
Status: approved, chemically balanced.

These participants make up RHEA:76939: 2-methylpropan-1-amine + NADP(+) + H2O = 2-methylpropanal + NH4(+) + NADPH + H(+)
Comment: Published in: Mayol, O., Bastard, K., Beloti, L., Frese, A., Turkenburg, J.P., Petit, J.L., Mariage, A., Debard, A., Pellouin, V., Perret, A., de Berardinis, V., Zaparucha, A., Grogan, G. and Vergne-Vaxelaire, C. A family of native amine dehydrogenases for the asymmetric reductive amination of ketones. Nature Catalysis 2 (2019) 324–333. DOI:10.1038/s41929-019-0249-z
Specific form of: a secondary alkyl amine + NADP(+) + H2O = a ketone + NH4(+) + NADPH + H(+) (RHEA:74179)
